MNXR176398: RXN-8324.c

Reaction: 1-(9Z,12Z-octadecadienoyl)-2-(9Z,12Z,15Z-octadecatrienoyl)-sn-glycero-3-phosphocholine = 1-(9Z-octadecaenoyl)-2-(9Z,12Z,15Z-octadecatrienoyl)-sn-glycero-3-phosphocholine
Not balanced or not checked.
Compounds:
- 1-(9Z,12Z-octadecadienoyl)-2-(9Z,12Z,15Z-octadecatrienoyl)-sn-glycero-3-phosphocholine (MNXM7978; chebi:89577), C44H78NO8P, charge 0, SMILES CC/C=C\C/C=C\C/C=C\CCCCCCCC(=O)O[C@H](COC(=O)CCCCCCC/C=C\C/C=C\CCCCC)COP(=O)([O-])OCC[N+](C)(C)C
- 1-(9Z-octadecaenoyl)-2-(9Z,12Z,15Z-octadecatrienoyl)-sn-glycero-3-phosphocholine (MNXM9560; chebi:86133), C44H80NO8P, charge 0, SMILES CC/C=C\C/C=C\C/C=C\CCCCCCCC(=O)O[C@H](COC(=O)CCCCCCC/C=C\CCCCCCCC)COP(=O)([O-])OCC[N+](C)(C)C
EC numbers: 1.14.99.-

The same reaction in each source database:
- ModelSEED rxn22855 (RXN-8324.c): 1-(9Z-octadecenoyl)-2-(9Z,12Z,15Z-octadecatrienoyl)-sn-glycero-3-phosphocholine = 2 H+ + 1-(9Z,12Z-octadecadienoyl)-2-(9Z,12Z,15Z-octadecatrienoyl)-sn-glycero-3-phosphocholine
- ModelSEED rxn24813 (RXN-8324.r): 1-(9Z-octadecenoyl)-2-(9Z,12Z,15Z-octadecatrienoyl)-sn-glycero-3-phosphocholine = 2 H+ + 1-(9Z,12Z-octadecadienoyl)-2-(9Z,12Z,15Z-octadecatrienoyl)-sn-glycero-3-phosphocholine
